MNXR158174: HHED aldolase

Reaction: 2 4 dihydroxy hept 2 ene 1 7 dioic acid (MNXM1093168) = succinate semialdehyde (MNXM172) + pyruvate (MNXM23)
Not balanced or not checked.
Compounds:
- 2 4 dihydroxy hept 2 ene 1 7 dioic acid (MNXM1093168; biggM:hhed)
- succinate semialdehyde (MNXM172; chebi:57706), C4H5O3, charge -1, SMILES O=CCCC(=O)[O-]
- pyruvate (MNXM23; chebi:15361), C3H3O3, charge -1, SMILES CC(=O)C(=O)[O-]

The same reaction in each source database:
- BiGG HHEDA (HHED aldolase): Pyruvate + Succinic semialdehyde = 2 4 dihydroxy hept 2 ene 1 7 dioic acid C7H10O6
